RBX1
Type: protein
Organism: Homo sapiens
Identifier: P62877
Protein name: E3 ubiquitin-protein ligase RBX1

Targets:
- RBX1 is a component of BAF250b E3 ligase (complex). PMID 20086098
- RBX1 is a component of CUL3-RBX1-KEAP1 (complex). PMID 24138990
- RBX1 is a component of Cullin 1-RBX1-Skp1 (complex); target modified by phosphorylation:Thr286. PMID 17205132
- RBX1 is a component of Cullin 3-RBX1-Skp1 (complex). PMID 16547521
- RBX1 is a component of Cullin 7-RBX1-Skp1 (complex); target modified by phosphorylation:Thr286. PMID 17205132
- RBX1 is a component of Cullin4-RBX1-DDB1 (complex). PMID 22649780
- RBX1 is a component of DCX DET1-COP1 (complex). PMID 17452440
- RBX1 is a component of VCB-Cul2 (complex). PMID 11574546
- RBX1 up-regulates NFKB1 by ubiquitination; acting in SCF-betaTRCP. PMID 11295495
- RBX1 up-regulates NFKB2 by ubiquitination; acting in SCF-betaTRCP. PMID 14676825
- RBX1 destabilizes ESR1 by ubiquitination. PMID 20130088